MNXR168976: reaction in the MetaNetX namespace

Reaction: [DsrC protein]-disulfide + hydrogen sulfide + 2 A + 3 H2O = [DsrC protein]-dithiol + 2 AH2 + sulfite
Not balanced or not checked.
Compounds:
- [DsrC protein]-disulfide (MNXM1090352; rheaG:11722)
- hydrogen sulfide (MNXM1366460; chebi:29919), HS, charge -1, SMILES [H][S-]
- A (MNXM35; chebi:13193), H4*, charge 0, SMILES [H][*]([H])([H])[H]
- H2O (WATER; mnx:WATER), H2O, charge 0, SMILES [H]O[H]
- [DsrC protein]-dithiol (MNXM1090353; rheaG:11723)
- AH2 (MNXM1105763; chebi:17499), H4*, charge 0, SMILES [H][*]([H])([H])[H]
- sulfite (MNXM726339; chebi:17359), O3S, charge -2, SMILES O=S([O-])[O-]

The same reaction in each source database:
- Rhea 47008: [DsrC protein]-disulfide + hydrogen sulfide + 2 A + 3 H2O = [DsrC protein]-dithiol + sulfite + 2 AH2 + H(+)
